# SAV1 (salvador family WW domain containing protein 1)

Organism: Homo sapiens
Source: PhosphoSitePlus regulatory sites

Modified sites with a known effect (5):
- T26 phosphorylation: GKYVKKEtSPLLRNL | function: protein conformation | process: apoptosis, induced | note: self-dimerization; increase in protein level | PMID 21944251
- S27 phosphorylation: KYVKKETsPLLRNLM | function: protein conformation | process: apoptosis, induced | note: self-dimerization; increase in protein level | PMID 21944251
- S36 phosphorylation: LLRNLMPsFIRHGPT | function: protein conformation | process: apoptosis, induced | note: self-dimerization; increase in protein level | PMID 21944251
- S269 phosphorylation: YRHPCAPsVPRYDQP | function: protein conformation | process: apoptosis, induced | note: self-dimerization; increase in protein level | PMID 21944251
- Y273 phosphorylation: CAPSVPRyDQPPPVT | function: molecular association, regulation; protein conformation; phosphorylation | process: signaling pathway regulation | protein binding: DDN (induced); SAV1 (disrupted); MST1 (disrupted) | note: inhibits LATS1 phosphorylation, regulates Hippo signaling pathway | PMID 32905778

Protein type: Adaptor/scaffold
UniProt: Q9H4B6
